Protoporphyrin-IX biosynthesis in Campylobacter jejuni subsp. jejuni serotype O:23/36 (strain 81-176)

Class: Porphyrin-containing compound metabolism

Sub-pathway: 5-aminolevulinate from L-glutamyl-tRNA(Glu)
Step 1 of 2: Glutamyl-tRNA reductase, gene hemA (CJJ81176_0567), UniProt A1VYQ1, EC 1.2.1.70
  (S)-4-amino-5-oxopentanoate + tRNA(Glu) + NADP(+) = L-glutamyl-tRNA(Glu) + NADPH + H(+) [RHEA:12344]
  Evidence for the pathway: by sequence model
Step 2 of 2: Glutamate-1-semialdehyde 2,1-aminomutase, gene hemL (CJJ81176_0869), UniProt A1VZJ6, EC 5.4.3.8
  (S)-4-amino-5-oxopentanoate = 5-aminolevulinate [RHEA:14265]
  Cofactors: pyridoxal 5'-phosphate
  Location: Cytoplasm
  Evidence for the pathway: by sequence model

Sub-pathway: coproporphyrinogen-III from 5-aminolevulinate
Step 2 of 4: Porphobilinogen deaminase, gene hemC (CJJ81176_0570), UniProt A1VYQ4, EC 2.5.1.61
  4 porphobilinogen + H2O = hydroxymethylbilane + 4 NH4(+) [RHEA:13185]
  Cofactors: dipyrromethane
  Evidence for the pathway: by sequence model
Step 4 of 4: Uroporphyrinogen decarboxylase, gene hemE (CJJ81176_1258), UniProt A1W0M7, EC 4.1.1.37
  uroporphyrinogen III + 4 H(+) = coproporphyrinogen III + 4 CO2 [RHEA:19865]
  Location: Cytoplasm
  Function: Catalyzes the decarboxylation of four acetate groups of uroporphyrinogen-III to yield coproporphyrinogen-III.
  Evidence for the pathway: by sequence model
